A biochemical reaction

Equation:
ITP + D-Glucosamine <=> IDP + D-Glucosamine 6-phosphate

Compounds:
ITP (C00081, C10H15N4O14P3)
IDP (C00104, C10H14N4O11P2)
D-Glucosamine (C00329, C6H13NO5)
D-Glucosamine 6-phosphate (C00352, C6H14NO8P)

Substrate-product pairs:
ITP / IDP (RC00002)
D-Glucosamine / D-Glucosamine 6-phosphate (RC00017)

The reaction described above: ITP:D-glucosamine 6-phosphotransferase
KEGG reaction R01964

Enzymes:
hexokinase (EC 2.7.1.1)
